Organism: Phycomyces blakesleeanus (strain ATCC 8743b / DSM 1359 / FGSC 10004 / NBRC 33097 / NRRL 1555)

Member: Phytoene desaturase, gene carB, UniProt P54982, EC 1.3.99.30
  15-cis-phytoene + 5 A = all-trans-3,4-didehydrolycopene + 5 AH2 [RHEA:30975]
  Cofactors: NAD(+)
  Location: Membrane; Single-pass membrane protein

Pathway: lycopene biosynthesis (carotenoid biosynthesis) in Phycomyces blakesleeanus (strain ATCC 8743b / DSM 1359 / FGSC 10004 / NBRC 33097 / NRRL 1555).
